EC 3.5.1.85: (S)-N-acetyl-1-phenylethylamine hydrolase

Other names: (S)-N-acetyl-1-phenylethylamine amidohydrolase
Class: Hydrolases (EC 3.-.-.-) > Acting on carbon-nitrogen bonds, other than peptide bonds (EC 3.5.-.-) > In linear amides (EC 3.5.1.-)
Reaction catalysed:
- (S)-N-acetyl-1-phenylethylamine + H2O = (S)-1-phenylethylamine + acetate
Rhea reactions: (S)-N-acetyl-1-phenylethylamine + H2O = (S)-1-phenylethylamine + acetate (RHEA:56872)
Comments:
- Inhibited by phenylmethanesulfonyl fluoride.
- Some related acetylated compounds are hydrolyzed with variable enantiomeric selectivities.
